# IdeR regulon

Organism: Clostridiales bacterium 1_7_47_FAA
Source: RegPrecise 3
Regulator type: Transcription factor
Regulation mode: repressor
Size: 17 genes in 8 operons
Method: comparative genomics reconstruction; positions are relative to the first gene's start codon

Regulated operons:
Operon PF10087
  Site: ATAGTTAGTCAATACTAACCAT at -105 (score 5.8)
  PF10087 (Cbac1_010100005502): Uncharacterized protein conserved in bacteria
Operon Cbac1_010100027059-COG0716
  Site: TAGGTTAGCTTAAACTAACTGA at -54 (score 5.1)
  Cbac1_010100027059: hypothetical protein
  COG0716 (Cbac1_010100027064): Flavodoxins
Operon COG0426
  Site: TGAGTAAGTGTACACTAAATAA at -105 (score 4.8)
  COG0426 (Cbac1_010100025382): flavodoxin
Operon fur
  Sites: ATAGTTAGCGTAAACTTACTGA at -216 (score 5.2); ATGGTTAGTCAAAACTATTTCA at -65 (score 4.3)
  fur (Cbac1_010100015165): Transcriptional regulator for iron transport and metabolism, Fur family
Operon Cbac1_010100004977-feoA-feoB-fur-Cbac1_010100004957-Cbac1_010100004952-COG2217
  Site: GCAGTTAGGATACCATAACTTT at -80 (score 4.3)
  Cbac1_010100004977: hypothetical protein
  feoA (Cbac1_010100004972): Ferrous iron transport protein A
  feoB (Cbac1_010100004967): Ferrous iron transport protein B
  fur (Cbac1_010100004962): Transcriptional regulator for iron transport and metabolism, Fur family
  Cbac1_010100004957: heavy metal transport/detoxification protein
  Cbac1_010100004952: hypothetical protein
  COG2217 (Cbac1_010100004947): Cation transporting ATPase
Operon COG1132-COG1132-2
  Sites: TTCGTTATAATACACTACAGTT at -70 (score 4.5); ACAGTTAGTAAAATCTAACTAT at -54 (score 5.7)
  COG1132 (Cbac1_010100028374): ABC-type multidrug transport system, ATPase and permease components
  COG1132-2 (Cbac1_010100028379): ABC-type multidrug transport system, ATPase and permease components
Operon ideR-PF00881
  Site: ATGGTTAGTTATTTCTAACTTC at -140 (score 4.5)
  ideR (Cbac1_010100022172): Predicted iron-dependent repressor, DtxR family
  PF00881 (Cbac1_010100022167): Putative nitroreductase
Operon eno
  Site: TTAGTTAGTAATAACTAACTTT at -161 (score 5.2)
  eno (Cbac1_010100004917): Enolase (EC 4.2.1.11)

Biological process: Iron homeostasis
Effector: Iron ion, (Fe2+)
Regulator family: DtxR
Regulator locus tag: Cbac1_010100022172
Regulog: IdeR - Clostridia-3
